Organism: Homo sapiens
Source: DisGeNet, disease

Members (15):
BMP2, COL2A1, COL9A1, GJD2, GRIA4, IRX5, KCNQ5, LAMA2, LRPAP1, P3H2, PRSS56, RASGRF1, RDH5, SCO2, SIX6

Category: Myopia